Caption: Hyaluronic acid biosynthetic pathway in S. zooepidemicus. Glucose is first converted by hexokinase to form glucose-6-Phosphate which then enters one of the two distinct pathways to form UDP-glucuronic acid (pgm, hasC and hasB) or UDP-N-acetylglucosamine (hasE, glmS, glmM and hasD). These precursors are then bound together via the action of hyaluronic acid synthase or HAS (encoded by hasA in S. zooepidemicus) to form hyaluronic acid
Paper: Biotechnological production of hyaluronic acid: a mini review. Jun Hui Sze, et al. 3 Biotech. 2016 Jun;6(1):67. PMC4754297, F2
Pathway figure: Hyaluronic acid biosynthetic pathway in S
